Arid5b (MGI:MGI:2175912)
Organism: Mus musculus
Type: Gene Ontology causal activity model

Annotated activities:
- Arid5b acts causally upstream of or within platelet-derived growth factor receptor signaling pathway [PMID 17143286]
- Arid5b acts causally upstream of or within male gonad development (results in development of testis) [PMID 11483573]
- Arid5b acts causally upstream of or within muscle organ morphogenesis [PMID 17143286]
- Arid5b acts causally upstream of or within skeletal system morphogenesis [PMID 17143286]
- Arid5b acts causally upstream of or within female gonad development (results in development of uterus) [PMID 11483573]
- Arid5b acts causally upstream of or within cell development (occurs in adipocyte) [PMID 17962384]
- Arid5b acts causally upstream of or within adrenal gland development (results in development of adrenal gland) [PMID 11483573]
- Arid5b acts causally upstream of or within post-embryonic development [PMID 17143286]
- Arid5b acts causally upstream of or within cellular response to leukemia inhibitory factor [PMID 20439489]
- Arid5b acts causally upstream of or within face morphogenesis [PMID 17143286]
- Arid5b acts causally upstream of or within multicellular organism growth [PMID 17143286]
- Arid5b acts causally upstream of or within obsolete positive regulation of DNA-binding transcription factor activity (input Cebpb) [PMID 17962384]
- Arid5b acts causally upstream of or within kidney development (results in development of metanephros) [PMID 17143286]
- Arid5b acts causally upstream of or within female gonad development (results in development of ovary follicle) [PMID 11483573]
- Arid5b acts causally upstream of or within fat pad development (results in development of brown fat) [PMID 14651970]
- Arid5b acts causally upstream of or within fat cell differentiation (results in acquisition of features of adipocyte) [PMID 17962384]
- Arid5b acts causally upstream of or within roof of mouth development [PMID 17143286]
- Arid5b acts causally upstream of or within fibroblast migration [PMID 17143286]
- Arid5b acts causally upstream of or within fat pad development (results in development of white fat) [PMID 14651970]
- Arid5b acts causally upstream of or within excretion [PMID 17143286]